RHEA:11924: lactosylceramide 4-alpha-galactosyltransferase

Enzyme classification: EC 2.4.1.228, lactosylceramide 4-alpha-galactosyltransferase
Equation: a beta-D-Gal-(1->4)-beta-D-Glc-(1<->1)-Cer(d18:1(4E)) + UDP-alpha-D-galactose = a globoside Gb3Cer (d18:1(4E)) + UDP + H(+)
Left side:
- a beta-D-Gal-(1->4)-beta-D-Glc-(1<->1)-Cer(d18:1(4E)) [β-D-galactosyl-(1→4)-β-D-glucosyl-(1↔1)-N-acylsphingosine]: CHEBI:17950; formula C31H56NO13R, charge 0; SMILES *C(=O)N[C@@H](CO[C@@H]1O[C@H](CO)[C@@H](O[C@@H]2O[C@H](CO)[C@H](O)[C@H](O)[C@H]2O)[C@H](O)[C@H]1O)[C@H](O)/C=C/CCCCCCCCCCCCC
- UDP-alpha-D-galactose [UDP-α-D-galactose(2−)]: CHEBI:66914; formula C15H22N2O17P2, charge -2; SMILES O=c1ccn([C@@H]2O[C@H](COP(=O)([O-])OP(=O)([O-])O[C@H]3O[C@H](CO)[C@H](O)[C@H](O)[C@H]3O)[C@@H](O)[C@H]2O)c(=O)[nH]1
Right side:
- a globoside Gb3Cer (d18:1(4E)) [α-D-galactosyl-(1→4)-β-D-galactosyl-(1→4)-β-D-glucosylceramide]: CHEBI:18313; formula C37H66NO18R, charge 0; SMILES *C(=O)N[C@@H](CO[C@@H]1O[C@H](CO)[C@@H](O[C@@H]2O[C@H](CO)[C@H](O[C@H]3O[C@H](CO)[C@H](O)[C@H](O)[C@H]3O)[C@H](O)[C@H]2O)[C@H](O)[C@H]1O)[C@H](O)/C=C/CCCCCCCCCCCCC
- UDP [UDP(3−)]: CHEBI:58223; formula C9H11N2O12P2, charge -3; SMILES O=c1ccn([C@@H]2O[C@H](COP(=O)([O-])OP(=O)([O-])[O-])[C@@H](O)[C@H]2O)c(=O)[nH]1
- H(+) [hydron]: CHEBI:15378; formula H, charge 1; SMILES [H+]
Reaction SMILES (left to right): *C(=O)N[C@@H](CO[C@@H]1O[C@H](CO)[C@@H](O[C@@H]2O[C@H](CO)[C@H](O)[C@H](O)[C@H]2O)[C@H](O)[C@H]1O)[C@H](O)/C=C/CCCCCCCCCCCCC.O=C1C=CN([C@@H]2O[C@H](COP(=O)([O-])OP(=O)([O-])O[C@H]3O[C@H](CO)[C@H](O)[C@H](O)[C@H]3O)[C@@H](O)[C@H]2O)C(=O)N1>>*C(=O)N[C@@H](CO[C@@H]1O[C@H](CO)[C@@H](O[C@@H]2O[C@H](CO)[C@H](O[C@H]3O[C@H](CO)[C@H](O)[C@H](O)[C@H]3O)[C@H](O)[C@H]2O)[C@H](O)[C@H]1O)[C@H](O)/C=C/CCCCCCCCCCCCC.O=C1C=CN([C@@H]2O[C@H](COP(=O)([O-])OP(=O)([O-])[O-])[C@@H](O)[C@H]2O)C(=O)N1.[H+]
Status: approved, chemically balanced.
Gene Ontology function: GO:0050512 lactosylceramide 4-alpha-galactosyltransferase activity
Cross-references: Reactome R-HSA-9846477.2; MetaCyc 2.4.1.228-RXN; KEGG R03486
Specific form of: a beta-D-galactosyl-(1->4)-beta-D-glucosyl-(1<->1)-ceramide + UDP-alpha-D-galactose = a globoside Gb3Cer + UDP + H(+) (RHEA:56572)

Enzymes curated in Swiss-Prot (6 proteins, 6 organisms):
- Homo sapiens (Human): A4GALT, Lactosylceramide 4-alpha-galactosyltransferase (Q9NPC4; physiological direction left-to-right; experimental; PMID:10748143, PMID:22965229)
- Rattus norvegicus (Rat): A4galt, Lactosylceramide 4-alpha-galactosyltransferase (Q9JI93; physiological direction left-to-right; experimental; PMID:10854428)
- Gorilla gorilla gorilla (Western lowland gorilla): A4GALT, Lactosylceramide 4-alpha-galactosyltransferase (Q9N290; physiological direction left-to-right; by similarity)
- Mus musculus (Mouse): A4galt, Lactosylceramide 4-alpha-galactosyltransferase (Q67BJ4; physiological direction left-to-right; by similarity)
- Pan troglodytes (Chimpanzee): A4GALT, Lactosylceramide 4-alpha-galactosyltransferase (Q9N291; physiological direction left-to-right; by similarity)
- Pongo pygmaeus (Bornean orangutan): A4GALT, Lactosylceramide 4-alpha-galactosyltransferase (Q9N289; physiological direction left-to-right; by similarity)

Literature: PMID:10748143, PMID:3099784, PMID:10854428, PMID:10747952
